MNXR115498: reaction in the MetaNetX namespace

Reaction: 2 C-terminal proteinogenic amino-acid residue (MNXM729060) = Oligopeptide (MNXM96973) + H2O (WATER)
Not balanced or not checked.
Compounds:
- C-terminal proteinogenic amino-acid residue (MNXM729060; chebi:90782), C2H2NO2*2, charge -1, SMILES [*]N[C@@H]([*])C(=O)[O-]
- Oligopeptide (MNXM96973; keggC:C00098), C4H6N2O3*2, charge 0, SMILES [*]C(N)C(=O)NC([*])C(=O)O
- H2O (WATER; mnx:WATER), H2O, charge 0, SMILES [H]O[H]
EC numbers: 3.4.21.83 (oligopeptidase B); 3.4.24.16 (neurolysin); 3.4.24.70 (oligopeptidase A)

The same reaction in each source database:
- MetaCyc 3.4.21.83-RXN: an oligopeptide + H2O => 2 a peptide
- MetaCyc 3.4.24.16-RXN: H2O + an oligopeptide => 2 a peptide
- MetaCyc 3.4.24.70-RXN: H2O + an oligopeptide => 2 a peptide
